A pathway curated in 2 organisms.

Members:
- 25-hydroxyvitamin D-1 alpha hydroxylase, mitochondrial (EC 1.14.15.18), 2 proteins: calcidiol + 2 reduced [adrenodoxin] + O2 + 2 H(+) = calcitriol + 2 oxidized [adrenodoxin] + H2O; secalciferol + 2 reduced [adrenodoxin] + O2 + 2 H(+) = calcitetrol + 2 oxidized [adrenodoxin] + H2O; 25-hydroxy-24-oxocalciol + 2 reduced [adrenodoxin] + O2 + 2 H(+) = (1S)-1,25-dihydroxy-24-oxocalciol + 2 oxidized [adrenodoxin] + H2O; 25-hydroxyvitamin D2 + 2 reduced [adrenodoxin] + O2 + 2 H(+) = 1alpha,25-dihydroxyvitamin D2 + 2 oxidized [adrenodoxin] + H2O
- Vitamin D 25-hydroxylase (EC 1.14.14.24), 2 proteins: calciol + reduced [NADPH--hemoprotein reductase] + O2 = calcidiol + oxidized [NADPH--hemoprotein reductase] + H2O + H(+); vitamin D2 + reduced [NADPH--hemoprotein reductase] + O2 = 25-hydroxyvitamin D2 + oxidized [NADPH--hemoprotein reductase] + H2O + H(+); 1alpha-hydroxyvitamin D2 + reduced [NADPH--hemoprotein reductase] + O2 = 1alpha,25-dihydroxyvitamin D2 + oxidized [NADPH--hemoprotein reductase] + H2O + H(+); alfacalcidol + reduced [NADPH--hemoprotein reductase] + O2 = calcitriol + oxidized [NADPH--hemoprotein reductase] + H2O + H(+)

Pathway: vitamin D biosynthesis (hormone biosynthesis).
